Is dolichol pathway dysfunction a significant factor in Alzheimer’s disease?
Is dolichol pathway dysfunction a significant factor in Alzheimer’s disease?. John V. Schloss, et al. Inflammopharmacology. 2025 Jul 25;33(8). PMC12397121, F1

The biosynthetic pathway for dolichol phosphate

Candidate Homo sapiens genes, from OCR of the figure and alias matching: DHRSX, SRD5A3, DOLK
